# Phosphopentomutase (gene DEOB, UniProt Q1JC88, HMDBP12283); also called Phosphodeoxyribomutase

Organism: Streptococcus pyogenes MGAS2096
EC: 5.4.2.7
Specific function: Phosphotransfer between the C1 and C5 carbon atoms of pentose.
Domains: Metalloenzyme (PF01676)

## Pathways
5-phospho-alpha-D-ribose 1-diphosphate biosynthesis; pentose phosphate pathway; Purine metabolism (map00230)

## Associated metabolites
2-Deoxy-D-ribose

## Gene Ontology
Biological process: deoxyribonucleotide catabolic process; 5-phosphoribose 1-diphosphate biosynthetic process; cellular metabolic compound salvage
Cellular component: cytoplasm
Molecular function: magnesium ion binding; manganese ion binding; phosphopentomutase activity

## References
PMID 16636287